Cobalamin regulon
Anoxybacillus flavithermus WK1, RegPrecise 3

Biological process: Cobalamin biosynthesis
Effector: Adenosylcobalamin
Regulator family: RF00174
Regulog: Cobalamin - Bacillales
Regulator type: RNA regulatory element
Size: 35 genes in 3 operons
Method: comparative genomics reconstruction; positions are relative to the first gene's start codon

Regulated operons:
Operon nrdA-Aflv_0392-Aflv_0391-nrdB
  Element: ATTGAAACCAACAAG... at -316 (score 121.4)
  nrdA (Aflv_0393): Ribonucleotide reductase of class Ia (aerobic), alpha subunit (EC 1.17.4.1)
  Aflv_0392: transposase
  Aflv_0391: Flavodoxin
  nrdB (Aflv_0390): Ribonucleotide reductase of class Ia (aerobic), beta subunit (EC 1.17.4.1)
Operon cbiW-cbiM-cbiN-cbiQ-cbiO-cbiH-cbiX-cbiJ-cbiC-cbiD-cbiET-cbiL-cbiF-cbiG-cbiA-cbiP-cobT-cobA-btuR
  Element: ATATACGATCAGCAA... at -317 (score 111.8)
  cbiW (Aflv_2185): Putative 2Fe-2S ferredoxin CbiW involved in B12 biosynthesis
  cbiM (Aflv_2184): Substrate-specific component CbiM of cobalt ECF transporter
  cbiN (Aflv_2183): Additional substrate-specific component CbiN of cobalt ECF transporter
  cbiQ (Aflv_2182): Transmembrane component CbiQ of energizing module of cobalt ECF transporter
  cbiO (Aflv_2181): ATPase component CbiO of energizing module of cobalt ECF transporter
  cbiH (Aflv_2180): Cobalt-precorrin-3b C17-methyltransferase
  cbiX (Aflv_2179): Sirohydrochlorin cobaltochelatase (EC 4.99.1.3)
  cbiJ (Aflv_2178): Cobalt-precorrin-6x reductase (EC 1.3.1.54)
  cbiC (Aflv_2177): Cobalt-precorrin-8x methylmutase (EC 5.4.1.2)
  cbiD (Aflv_2176): Cobalt-precorrin-6 synthase, anaerobic (EC 2.1.1.-)
  cbiET (Aflv_2175): Cobalt-precorrin-6y C5-methyltransferase (EC 2.1.1.-) / Cobalt-precorrin-6y C15-methyltransferase [decarboxylating] (EC 2.1.1.-)
  cbiL (Aflv_2174): Cobalt-precorrin-2 C20-methyltransferase (EC 2.1.1.130)
  cbiF (Aflv_2173): Cobalt-precorrin-4 C11-methyltransferase (EC 2.1.1.133)
  cbiG (Aflv_2172): Cobalamin biosynthesis protein CbiG
  cbiA (Aflv_2171): Cobyrinic acid A,C-diamide synthase
  cbiP (Aflv_2170): Cobyric acid synthase
  cobT (Aflv_2169): Nicotinate-nucleotide--dimethylbenzimidazole phosphoribosyltransferase (EC 2.4.2.21)
  cobA (Aflv_2168): Uroporphyrinogen-III methyltransferase (EC 2.1.1.107)
  btuR (Aflv_2167): Cob(I)alamin adenosyltransferase (EC 2.5.1.17)
Operon btuF-btuC-btuD-cbiZ-cbiB-cobD-cobU-cobS-cobC-cobU2-pduO-cblT-cblS
  Element: TATGTCCGTTGCAAA... at -396 (score 131.9)
  btuF (Aflv_1041): Vitamin B12 ABC transporter, B12-binding component BtuF
  btuC (Aflv_1042): Vitamin B12 ABC transporter, permease component BtuC
  btuD-cbiZ (Aflv_1043): Vitamin B12 ABC transporter, ATPase component BtuD / Adenosylcobinamide amidohydrolase (EC 3.5.1.90)
  cbiB (Aflv_1044): Adenosylcobinamide-phosphate synthase
  cobD (Aflv_1045): L-threonine 3-O-phosphate decarboxylase (EC 4.1.1.81)
  cobU (Aflv_1046): Adenosylcobinamide-phosphate guanylyltransferase (EC 2.7.7.62)
  cobS (Aflv_1047): Cobalamin synthase
  cobC (Aflv_1048): Alpha-ribazole-5'-phosphate phosphatase (EC 3.1.3.73)
  cobU2 (Aflv_1049): Adenosylcobinamide-phosphate guanylyltransferase (EC 2.7.7.62)
  pduO (Aflv_1050): Cob(I)alamin adenosyltransferase PduO (EC 2.5.1.17)
  cblT (Aflv_1051): Substrate-specific component CblT of predicted B12-regulated ECF transporter for dimethylbenzimidazole
  cblS (Aflv_1052): Predicted alpha-ribazole-5-phosphate synthase CblS for cobalamin biosynthesis
